Caption: Pathways have been simplified. Key: metabolic pathways strongly upregulated by M1/M2 macrophage activation are highlighted by red/blue colored boxes, respectively. Inhibitors are indicated by green boxes. Arrow width represents which pathways are implicated (thicker) or not (narrower) in trained M(4/13) following stimulation with irradiated M. tuberculosis (Mtb). Metabolites (measured by LC-MS) or enzymes (measured by qPCR) written in bold or in grey text are enhanced or reduced respectively compared with untrained macrophages. Trained M(4/13) do not employ classical activated macrophage metabolism – aerobic glycolysis and pentose phosphate pathway (PPP) – and instead employ alternative activated macrophage metabolism, characterized by production of ATP through the tricarboxylic acid (TCA) cycle, coupled with the electron transport chain (ETC) via oxidative phosphorylation (OXPHOS), as well as enhanced use of the urea cycle. Glutaminolysis, FAO and ATP synthesis regulation are implicated. This is demonstrated by inhibitor experiments and by changed expression of metabolites. Abbreviations: LDH, lactate dehydrogenase; NO, nitric oxide; P, phosphate; PEP, Phosphoenolpyruvic acid; PKM2, pyruvate kinase M2; SDH, succinate dehydrogenase.
Paper: Macrophage innate training induced by IL-4 and IL-13 activation enhances OXPHOS driven anti-mycobacterial responses. Mimmi LE Lundahl, et al. eLife. 2022;11:e74690. PMC9555863, F5
Pathway figure: BMDMs trained with IL-4 and IL-13 retain M2-typical metabolism: schematic summary of results
